# endothelin gastrin releasing peptide 7tm a
Organism: Homo sapiens
Source: HPMR, functional category of intercellular communication
Parent category: receptor

Members (8):
- BRS3, CCKAR, CCKBR, EDNRA, EDNRB, GPR37L1, GRPR, NMBR